# neutral amino acid transport system permease protein
KEGG ortholog K11956
Symbol: natD

[Pathways]
  ABC transporters (map02010)

[Functional classification]
  KEGG Orthology (KO) > Brite Hierarchies > Protein families: signaling and cellular processes > Transporters
  Transporters > ABC transporters, prokaryotic type > Phosphate and amino acid transporters > Neutral amino acid transporter

[Genes in model organisms]
  Synechocystis sp. PCC 6803: livH

[Cross-references]
  COG: COG0559
  TC: 3.A.1.4.2 3.A.1.4.6

[References]
  Quintero MJ et al. Identification of genes encoding amino acid permeases by inactivation of selected ORFs from the Synechocystis genomic sequence. Genome Res 11:2034-40 (2001) doi:10.1101/gr.196301
  Picossi S et al. ABC-type neutral amino acid permease N-I is required for optimal diazotrophic growth and is repressed in the heterocysts of Anabaena sp. strain PCC 7120. Mol Microbiol 57:1582-92 (2005) doi:10.1111/j.1365-2958.2005.04791.x
